Relations of Homo sapiens CDKL3 in Comparative Toxicogenomics Database, through Pathway Commons
Gene-to-gene relations here were derived automatically, often by joining two papers through a shared chemical. They need not mean that one gene acts on the other.

CDKL3 has its expression controlled by INS [PMID 28628672]; NOG [PMID 27188386].
CDKL3 is affected by 3-isobutyl-1-methyl-7H-xanthine [PMID 28628672]; 4,4'-sulfonyldiphenol [PMID 28628672]; FR900359 [PMID 37730182]; acrylamide [PMID 32763439]; aristolochic acid A [PMID 33212167]; atrazine [PMID 22378314, 36841081]; cisplatin [PMID 27392435]; copper(II) oxide [PMID 22077320]; dexamethasone [PMID 28628672]; dorsomorphin [PMID 27188386]; formaldehyde [PMID 23649840]; hydrogen peroxide [PMID 20044591]; indometacin [PMID 28628672]; methyl methanesulfonate [PMID 23649840]; methylmercury chloride [PMID 28001369]; nickel atom [PMID 25583101]; niclosamide [PMID 36318118]; ozone [PMID 35430440]; sodium arsenite [PMID 29319823]; sunitinib [PMID 31533062]; tris(2-butoxyethyl) phosphate [PMID 29024780]; tunicamycin [PMID 22378314]; valproic acid [PMID 23179753, 24383497, 24935251, 25979313, 26272509, 27188386].